Regulon: SMc04260 regulon
Species: Agrobacterium tumefaciens str. C58 (Cereon)
Database: RegPrecise 3
Biological process: Sugar utilization
Regulator family: LacI
Regulator locus tag: Atu1522
Regulog: SMc04260 - Rhizobiales
Regulator type: Transcription factor
Regulation mode: repressor
Size: 8 genes in 4 operons
Method: comparative genomics reconstruction; positions are relative to the first gene's start codon

Regulated operons:
Operon bgl
  Site: ATCCTGAAACGTTGTAGATT at -105 (score 5.1)
  bgl (Atu4485): Beta-glucosidase
Operon SMc04258-SMc04257-SMc04256-COG1082-COG0673
  Site: TGACTGTAACGTTACAGGAG at -28 (score 5.6)
  SMc04258 (Atu3351): Sugar ABC transporter, inner membrane protein
  SMc04257 (Atu3350): Sugar ABC transporter, inner membrane protein
  SMc04256 (Atu3349): Sugar ABC transporter, ATP-binding protein
  COG1082 (Atu3348): Sugar phosphate isomerases/epimerases
  COG0673 (Atu3347): Predicted dehydrogenases and related proteins
Operon SMc04259
  Site: CTACTGCAACGTTTCAGTGA at -32 (score 5.7)
  SMc04259 (Atu3352): Sugar ABC transporter, substrate-binding protein
Operon manA
  Site: TTACGGTAACGTTGCCGGAG at -150 (score 5.5)
  manA (Atu1523): Beta-mannosidase (EC 3.2.1.25)
